Receptor: Ceacam1
Organism: Mus musculus
Protein name: Cell adhesion molecule CEACAM1

Ligands in cell-cell communication lists:
- Ceacam1 (Cell adhesion molecule CEACAM1): listed by Baccin 2020, CellChatDB v2; CEACAM signalling; cell-cell contact; membrane ligand; curators' verdict: correct; PMID 21982860, 9003371
- Sele (E-selectin): listed by CellChatDB v2, LIANA mouse consensus; CEACAM signalling; cell-cell contact; PMID 1378450
- Cartpt (Cocaine- and amphetamine-regulated transcript protein): listed by NicheNet v1; predicted
- Cd209a (CD209 antigen-like protein A): listed by CellChatDB v2; CEACAM signalling; cell-cell contact; PMID 16282604, 6246332
- Cd209e (CD209 antigen-like protein E): listed by LIANA mouse consensus